# RTN4RL2
Organism: Homo sapiens
Identifier: Q86UN3
Protein name: Reticulon-4 receptor-like 2

Regulation collected from pathway and interaction resources:
- ADGRB1 (Adhesion G protein-coupled receptor B1) acts on RTN4RL2 [connectomeDB2020; PMID 30477585]

Intercellular roles and location: cell surface, extracellular, intracellular, ligand, plasma membrane, receptor